A human gene variant entry

Variations
  mutation Q1338*; ClinVar: 801; dbSNP: rs121913327
  mutation R332*; ClinVar: 184937; dbSNP: rs775126020
  mutation G1120E; ClinVar: 802; dbSNP: rs28933379

Networks
  WNT signaling (cancer) (nt06215)
  Colorectal cancer (nt06260)
  Gastric cancer (nt06261)
  WNT signaling (nt06505)

Diseases
  Gastric cancer (H00018)
  Colorectal cancer (H00020)
  Familial adenomatous polyposis (H01025)
  Gastric adenocarcinoma and proximal polyposis of the stomach (H03037)

Name of this variant: APC mutation
KEGG variant 324v1, Homo sapiens
Type: Loss of function
Gene: APC  adenomatous polyposis coli protein isoform b

References
  Miyaki M et al. Characteristics of somatic mutation of the adenomatous polyposis coli gene in colorectal tumors. Cancer Res 54:3011-20 (1994) PMID:8187091
  Kaufmann A et al. Analysis of rare APC variants at the mRNA level: six pathogenic mutations and literature review. J Mol Diagn 11:131-9 (2009) doi:10.2353/jmoldx.2009.080129
  Takayama T et al. Colorectal cancer: genetics of development and metastasis. J Gastroenterol 41:185-92 (2006) doi:10.1007/s00535-006-1801-6
  Nishisho I et al. Mutations of chromosome 5q21 genes in FAP and colorectal cancer patients. Science 253:665-9 (1991) PMID:1651563
  Nakatsuru S et al. Somatic mutation of the APC gene in gastric cancer: frequent mutations in very well differentiated adenocarcinoma and signet-ring cell carcinoma. Hum Mol Genet 1:559-63 (1992) PMID:1338691
  Tamura G et al. Mutations of the APC gene occur during early stages of gastric adenoma development. Cancer Res 54:1149-51 (1994) PMID:8118796
